methionine(out) + ATP + H2O = methionine(in) + ADP + phosphate + H(+)
Rhea reaction RHEA:32827

Participants:
- methionine [methionine zwitterion] (outside): CHEBI:64558; formula C5H11NO2S, charge 0; SMILES CSCCC([NH3+])C(=O)[O-]
- ATP [ATP(4−)]: CHEBI:30616; formula C10H12N5O13P3, charge -4; SMILES Nc1ncnc2c1ncn2[C@@H]1O[C@H](COP(=O)([O-])OP(=O)([O-])OP(=O)([O-])[O-])[C@@H](O)[C@H]1O
- H2O [water]: CHEBI:15377; formula H2O, charge 0; SMILES O
- methionine [methionine zwitterion] (inside): CHEBI:64558; formula C5H11NO2S, charge 0; SMILES CSCCC([NH3+])C(=O)[O-]
- ADP [ADP(3−)]: CHEBI:456216; formula C10H12N5O10P2, charge -3; SMILES Nc1ncnc2c1ncn2[C@@H]1O[C@H](COP(=O)([O-])OP(=O)([O-])[O-])[C@@H](O)[C@H]1O
- phosphate [hydrogenphosphate]: CHEBI:43474; formula HO4P, charge -2; SMILES O=P([O-])([O-])O
- H(+) [hydron]: CHEBI:15378; formula H, charge 1; SMILES [H+]
Reaction SMILES (left to right): CSCCC([NH3+])C(=O)[O-].NC1=NC=NC2=C1N=CN2[C@@H]1O[C@H](COP(=O)([O-])OP(=O)([O-])OP(=O)([O-])[O-])[C@@H](O)[C@H]1O.[H]O[H]>>CSCCC([NH3+])C(=O)[O-].NC1=NC=NC2=C1N=CN2[C@@H]1O[C@H](COP(=O)([O-])OP(=O)([O-])[O-])[C@@H](O)[C@H]1O.O=P([O-])([O-])O.[H+]
Status: approved, transport across a membrane, chemically balanced.
General form of 2 reaction(s):
- D-methionine(out) + ATP + H2O = D-methionine(in) + ADP + phosphate + H(+) (RHEA:29767)
- L-methionine(out) + ATP + H2O = L-methionine(in) + ADP + phosphate + H(+) (RHEA:29779)
